Pathway figure: Notch1, p53, and HMGA1 interplay in normal and HPV-infected keratinocytes
Paper: Human Papilloma Virus-Dependent HMGA1 Expression Is a Relevant Step in Cervical Carcinogenesis. Massimiliano Mellone, et al. Neoplasia. 2008 Aug;10(8):773-781. PMC2481567, F6

Caption: Notch1, p53, and HMGA1 interplay in normal and HPV-infected keratinocytes. p53 directly controls Notch1 expression in normal keratinocytes, thus contributing to the inhibition of cell growth and induction of cell differentiation (A). In infected keratinocytes (B), HPV oncoproteins, whose expression is sustained by AP1 and HMGA1, reduce p53 expression, and by inducing HMGA1, further decrease its activity leading to Notch1 repression, inhibition of cell differentiation, and ablation of growth inhibitory signals, thus providing a strong contribution to carcinogenesis. Overexpression of Notch1 intracellular domain in this context (C) impairs AP1-dependent E6/E7 transcription, and as a consequence, HMGA1 levels decline, further reducing E6/E7 enhanceosome activity and HPV oncoproteins' expression. Both conditions favor the accumulation of active p53, the induction of its strong oncosuppressive pathway, and the increase in the sensitivity of cervical cancer cells to chemotoxic drugs.
